Pathway figure: New Twist in Protein Kinase B/Akt Signaling: Role of Altered Cancer Cell Metabolism in Akt-Mediated Therapy Resistance
Paper: A New Twist in Protein Kinase B/Akt Signaling: Role of Altered Cancer Cell Metabolism in Akt-Mediated Therapy Resistance. Isabell Götting, et al. Int J Mol Sci. 2020 Nov;21(22):8563. PMC7697684, F8
Candidate Homo sapiens genes, from OCR of the figure and alias matching: ACLY, PARP1, PARP2, RNF126, ATM, UBE2S, ATR, USP14, KDM5A, BRCA1, RAD51, XRCC1

Caption: Schematic representation of important metabolites generated in glycolysis, pentose phosphate pathway (PPP), mitochondrial metabolism, lipid metabolism, SAM and NAD+ production with examples of Akt-dependent direct and indirect regulation of posttranslational modifications in the DNA damage response (DDR) and double strand break (DSB) repair. Metabolites indicated in different colors: ATP and phosphorylation in red, PARP and PARylation in dark violet, SAM and methylation in dark blue, acetyl-CoA and acetylation in light violet and ubiquitin and ubiquitination in orange; the downstream recruited proteins are marked with the same colors. Akt-regulated proteins are marked in light grey, green arrows indicate Akt-dependent activation, red arrows show Akt-dependent inhibition and black arrows indicate metabolic processes. Abbreviations: Tumor suppressor p53-binding protein 1 (53BP1), ATP citrate lyase (ACLY), ataxia telangiectasia mutated (ATM), ataxia telangiectasia and Rad3 related (ATR), breast cancer associated gene 2 (BCA2), Breast cancer type 1 susceptibility protein (BRCA1), DNA-dependent protein kinase, catalytic subunit (DNA-PKcs), Mre11, Rad50 and Nbs1 complex (MRN), Nicotinamide adenine dinucleotide (NAD+), poly-(ADP-ribose) polymerase (PARP), ring-finger protein 126 (RNF126), S-adenosylmethionine (SAM), Ubiquitin conjugating enzyme E2 S (UBE2S), X-ray repair cross-complementing protein 1 (Xrcc1).
